A glycan

Properties
  Mass: 678.6
  Composition: (LAraf)1 (Xyl)4

The glycan described above: (LAraf)1 (Xyl)4
KEGG glycan G07601

Cross-references
  CCSD
  GlyTouCan: G45104IR
  JCGGDB: JCGG-STR013326
